Relations of Homo sapiens CSKMT in Comparative Toxicogenomics Database, through Pathway Commons
Pathway Commons computed the links between genes from records about chemicals. Many just mean that two genes share a chemical or a treatment in the cited papers.

CSKMT has its expression controlled by TGFB1 [PMID 30165855].
CSKMT is affected by 17beta-estradiol [PMID 30165855]; DDT [PMID 25014179]; cisplatin [PMID 27392435]; cyclosporin A [PMID 25562108]; doxorubicin [PMID 29803840]; methyl methanesulfonate [PMID 23649840]; methylisothiazolinone [PMID 31629900]; paracetamol [PMID 21420995, 25704631]; quercetin [PMID 21632981]; silicon dioxide [PMID 25895662]; sodium arsenite [PMID 25493608]; testosterone [PMID 33359661].